NPB (Homo sapiens): relations recorded in Comparative Toxicogenomics Database
This database curates links between chemicals and genes. Its gene-to-gene pairs are inferred by rule, often only because both genes are linked to the same chemical, so the cited papers may not show a direct effect.

NPB is affected by (+)-catechin [PMID 24763279]; BKM120 [PMID 36139627]; CGP 52608 [PMID 28238834]; Resveratrol [PMID 23557933]; aflatoxin B1 [PMID 30157460]; benzo[a]pyrene [PMID 27901495]; cisplatin [PMID 27392435]; lead(0) [PMID 28903495]; paracetamol [PMID 22230336]; prothioconazole [PMID 35048155]; rotenone [PMID 29331484]; sotorasib [PMID 36139627]; trametinib [PMID 36139627]; triclosan [PMID 30510588]; valproic acid [PMID 29154799].
NPB is in a complex with RORA.